A biochemical reaction

## Equation
FAD + H2O <=> AMP + FMN

## Compounds
- H2O (C00001, H2O)
- FAD (C00016, C27H33N9O15P2)
- AMP (C00020, C10H14N5O7P)
- FMN (C00061, C17H21N4O9P)

## Substrate-product pairs
- FAD / AMP (RC00002)
- FAD / FMN (RC00002)

## Pathways
- Riboflavin metabolism (map00740)
- Metabolic pathways (map01100)

This reaction is FAD nucleotidohydrolase.
KEGG reaction R00160

## Enzymes
- FAD diphosphatase (EC 3.6.1.18)
- 3.6.1.20 5'-acylphosphoadenosine hydrolase (EC 3.6.1.9)

## Orthologs
- ectonucleotide pyrophosphatase/phosphodiesterase family member 1/3 (ENPP1_3, CD203, K01513): human ENPP1, ENPP3; Arabidopsis AT4G29680
- ADP-ribose/FAD diphosphatase (NUDT23, K18453): Arabidopsis NUDX23

## Cross-references
- RHEA: 13892
